Receptor: PTPN12
Organism: Homo sapiens
Protein name: Tyrosine-protein phosphatase non-receptor type 12

Ligands in cell-cell communication lists:
CGA (Glycoprotein hormones alpha chain): listed by Qiao 2014
CSH1 (Chorionic somatomammotropin hormone 1): listed by Qiao 2014
FASLG (Tumor necrosis factor ligand superfamily member 6): listed by Qiao 2014
HDGFL3 (Hepatoma-derived growth factor-related protein 3): listed by Qiao 2014